MNXR175327: BAIAEUBSP-RXN.c

Reaction: 7alpha,12alpha-dihydroxy-3-oxochol-24-oyl-CoA (MNXM10094) + NAD(P)H (MNXM162231) = choloyl-CoA (MNXM1104082) + NAD(P) (MNXM137)
Not balanced or not checked.
Compounds:
- 7alpha,12alpha-dihydroxy-3-oxochol-24-oyl-CoA (MNXM10094; chebi:136700), C45H68N7O20P3S, charge -4, SMILES C[C@H](CCC(=O)SCCNC(=O)CCNC(=O)[C@H](O)C(C)(C)COP(=O)([O-])OP(=O)([O-])OC[C@H]1O[C@@H](N2C=NC3=C2N=CN=C3N)[C@H](O)[C@@H]1OP(=O)([O-])[O-])[C@H]1CC[C@H]2[C@@H]3[C@H](O)C[C@@H]4CC(=O)CC[C@]4(C)[C@H]3C[C@H](O)[C@]12C
- NAD(P)H (MNXM162231; metacycM:NADH-P-OR-NOP), C21H26N7O14P2*, charge -2, SMILES [*]O[C@@H]1[C@H](O)[C@@H](COP(=O)([O-])OP(=O)([O-])OC[C@H]2O[C@@H](N3C=CCC(C(N)=O)=C3)[C@H](O)[C@@H]2O)O[C@H]1N1C=NC2=C1N=CN=C2N
- choloyl-CoA (MNXM1104082; chebi:57373), C45H70N7O20P3S, charge -4, SMILES C[C@H](CCC(=O)SCCNC(=O)CCNC(=O)[C@H](O)C(C)(C)COP(=O)([O-])OP(=O)([O-])OC[C@H]1O[C@@H](N2C=NC3=C2N=CN=C3N)[C@H](O)[C@@H]1OP(=O)([O-])[O-])[C@H]1CC[C@H]2[C@@H]3[C@H](O)C[C@@H]4C[C@H](O)CC[C@]4(C)[C@H]3C[C@H](O)[C@]12C
- NAD(P) (MNXM137; metacycM:NAD-P-OR-NOP), C21H25N7O14P2*, charge -1, SMILES [*]O[C@@H]1[C@H](O)[C@@H](COP(=O)([O-])OP(=O)([O-])OC[C@H]2O[C@@H]([N+]3=CC=CC(C(N)=O)=C3)[C@H](O)[C@@H]2O)O[C@H]1N1C=NC2=C(N)N=CN=C21
EC numbers: 1.1.1.-

The same reaction in each source database:
- ModelSEED rxn19221 (BAIAEUBSP-RXN.c): Choloyl-CoA + NAD-P-OR-NOP = H+ + 3-oxo-choloyl-CoA + NADH-P-OR-NOP
